(R)-mevalonate biosynthesis in Candida tropicalis (Yeast)

Class: Metabolic intermediate biosynthesis

Sub-pathway: (R)-mevalonate from acetyl-CoA
Step 1 of 3: Acetyl-CoA acetyltransferase IA, gene PACTA, UniProt Q12598, EC 2.3.1.9
  2 acetyl-CoA = acetoacetyl-CoA + CoA [RHEA:21036]
  Location: Peroxisome
Step 1 of 3: Acetyl-CoA acetyltransferase IB, gene PACTB, UniProt Q04677, EC 2.3.1.9
  2 acetyl-CoA = acetoacetyl-CoA + CoA [RHEA:21036]
  Location: Peroxisome
